Possible Homo sapiens genes, matched automatically to the figure's text: FGF19, FGFR4, BAS, CYP7A1

Caption: In the classic pathway, bile acids activate FXR in hepatocytes, inducing SHP, which suppresses LRH-1 and HNF4α, thereby downregulating CYP7A1 and CYP8B1 transcription. In enterocytes, FXR activation stimulates FGF19(FGF15 in mice) and transporters such as IBABP and OSTα/OSTβ, promoting bile acid efflux to portal vein. Circulating FGF19 then binds FGFR4/β-Klotho in hepatocytes, inhibiting CYP7A1 expression. This gut–liver FXR–FGF19 axis ensures systemic feedback regulation of bile acid homeostasis. FXR, farnesoid X receptor; SHP, small heterodimer partner; LRH-1, liver receptor homolog-1; HNF4α, hepatocyte nuclear factor 4-alpha; CYP, cytochrome P450; FGF, fibroblast growth factor; IBABP, ileal bile acid-binding protein; OST, organic solute transporter
Paper: Gut Microbiome and Bile Acid Metabolism in Liver Disease: Mechanisms, Clinical Implications, and Therapeutic Opportunities. Huiping Zhou, et al. Pharmacol Rev. 2026 Mar;78(2). PMC13258129, F7
Pathway figure: Feedback regulation of Cyp7a1
